L-isoleucine degradation II

Source: MetaCyc pathway diagram

Identifier: PWY-5078

Processes:
1. ile + 2-oxoglutarate <=> (S)-3-methyl-2-oxopentanoate + glu
   catalysed by: IlvE; branched-chain amino acid aminotransferase
2. H+ + (S)-3-methyl-2-oxopentanoate => 2-methylbutanal + CO2
   catalysed by: 2-oxo acid decarboxylase; pyruvate decarboxylase 1; pyruvate decarboxylase 2; pyruvate decarboxylase 3; 2-keto-methylvalerate decarboxylase / keto-isocaproate decarboxylase
3. NADH + H+ + 2-methylbutanal => 2-methylbutanol + NAD+
   catalysed by: alcohol dehydrogenase V; S-hydroxymethyl-glutathione dehydrogenase/S-nitrosoglutathione dehydrogenase; alcohol dehydrogenase II; alcohol dehydrogenase I; alcohol dehydrogenase IV; alcohol dehydrogenase III
